Ramucirumab Action Pathway (SMP0126890, PW128504)

Organism: Homo sapiens
Category: Drug Action

Description:
Ramucirumab serves as an antineoplastic agent and direct antagonist of VEGFR2 (vascular endothelial growth factor receptor 2), counteracting the binding of natural VEGF ligands secreted by solid tumors. This action inhibits angiogenesis and the enhancement of tumor blood supply, pivotal processes for cancer progression. It is a human monoclonal antibody (IgG1) designed against VEGFR2, a transmembrane tyrosine kinase receptor expressed on endothelial cells. By binding to VEGFR2, ramucirumab disrupts the binding of ligands (VEGF-A, VEGF-C, and VEGF-D), thereby impeding receptor phosphorylation and downstream cellular responses like proliferation, permeability, and migration of endothelial cells. Since VEGFR stimulation plays a crucial role in angiogenesis and cancer progression, ramucirumab's targeted interference is highly significant. Notably, it binds to a specific epitope on the extracellular domain of VEGFR-2, blocking all VEGF ligands from binding. Ramucirumab finds application in the treatment of advanced gastric or gastro-esophageal junction adenocarcinoma, metastatic non-small cell lung cancer with specific genomic mutations, metastatic colorectal cancer, and hepatocellular carcinoma, often in combination with other therapies.

Proteins:
Antithrombin-III (SERPINC1, P01008); Coagulation factor X (F10, P00742); Prothrombin (F2, P00734); Fibrinogen alpha chain (FGA, P02671); Fibrinogen beta chain (FGB, P02675); Fibrinogen gamma chain (FGG, P02679)

Compounds and other labels in the diagram:
Calcium; Inhibition

References:
PMID 29126136, PMID 6688357, PMID 2990550, PMID 14702039, PMID 6298709, PMID 6572945, PMID 8476848, PMID 1902434, PMID 3768336